pepQ-yigZ-trkH-hemG
Escherichia coli K-12 MG1655, RegulonDB 14.5

Location: 4031161-4035153, forward strand
Promoter sequences: the transcription start is the capital letter

Genes in order:
1. pepQ (b3847): Xaa-Pro dipeptidase
2. yigZ (b3848): colonization factor YigZ
3. trkH (b3849): K+ transporter TrkH
4. hemG (b3850): protoporphyrinogen oxidase

Transcription units:
- pepQ, yigZ, trkH, hemG, from promoter pepQp, start -14 from pepQ, sequence gcagaaatcacgctctggatgaacgatgtgctaagatgcggagacttaaggtcaaaaaaaCagaagggtaaaaaatggaat. Weak evidence.
